Organism: Homo sapiens
Category: Metabolite Pathway / Disease

## Summary
Glycogen storage disease, also called glycogenosis and dextrinosis, is a rare inborn error of metabolism (IEM) and recessive disorder, which is caused by a defective glycogen synthase. Glycogen synthase catalyzes the conversion of uridine diphosphate glucose into amylose and uridine 5'-diphosphate which amylose is the substrate of 1,4-alpha-glucan-branching enzyme and glycogen debranching enzyme. This disorder is characterized by a large accumulation of glycogen in the liver or muscles. Symptoms of the disorder depends on the type of glycogen storage disease (e.g. GSD I, GSD III, etc.). Treatments are also depend on the type of glycogen storage disease.

## Reactions and transport
1. Transport: D-Maltose [Extracellular Space] => D-Maltose [Cytosol]
2. D-Maltose => 2 α-D-Glucose; catalyst: Glycogen debranching enzyme (AGL); in Cytosol
3. Transport: α-D-Glucose [Extracellular Space] => α-D-Glucose [Cytosol]
4. 4 α-D-Glucose => Glycogen; catalyst: Maltase-glucoamylase, intestinal (MGAM); in Extracellular Space
5. Transport: Glycogen [Extracellular Space] => Glycogen [Cytosol]
6. Phosphate + Glycogen => Amylose + Glucose 1-phosphate; catalyst: Glycogen phosphorylase, liver form (PYGL); EC 2.4.1.1; in Cytosol
7. Glucose 1-phosphate + Glyceric acid 1,3-biphosphate => α-D-Glucose 1,6-bisphosphate + 3-Phosphoglyceric acid; catalyst: Glucose 1,6-bisphosphate synthase (PGM2L1); EC 2.7.1.106; in Cytosol
8. Amylose => Glycogen; catalyst: 1,4-alpha-glucan-branching enzyme (GBE1); EC 2.4.1.18; in Cytosol
9. Glycogen => Dextrin; catalyst: Alpha-amylase 1 (AMY1A); EC 3.2.1.1; in Extracellular Space
10. Dextrin => 3 α-D-Glucose; catalyst: Maltase-glucoamylase, intestinal (MGAM); in Extracellular Space
11. Adenosine triphosphate + α-D-Glucose => Glucose 6-phosphate + Adenosine diphosphate; catalyst: Glucokinase (GCK); EC 2.7.1.2; in Cytosol
12. 4 Amylose => Glycogen + 2 α-D-Glucose; catalyst: Glycogen debranching enzyme (AGL); in Cytosol
13. Glucose 1-phosphate + Uridine triphosphate => Pyrophosphate + Uridine diphosphate glucose; catalyst: UTP--glucose-1-phosphate uridylyltransferase (UGP2); EC 2.7.7.9; in Cytosol
14. Uridine diphosphate glucose => Glucose 1-phosphate; catalyst: Phosphoglucomutase-1 (PGM1); EC 5.4.2.2; in Cell Membrane
15. Glucose 1-phosphate <=> Glucose 6-phosphate; catalyst: Phosphoglucomutase-1 (PGM1); EC 5.4.2.2; in Cytosol
16. Uridine diphosphate glucose => Amylose + Uridine 5'-diphosphate; catalyst: Glycogen [starch] synthase, liver (GYS2); EC 2.4.1.11; in Cytosol
17. 2 NAD + Uridine diphosphate glucose + Water => 2 NADH + Uridine diphosphate glucuronic acid; catalyst: UDP-glucose 6-dehydrogenase (UGDH); EC 1.1.1.22; in Cytosol
18. Uridine diphosphate glucuronic acid => Isovalerylglucuronide + Uridine 5'-diphosphate; catalyst: UDP-glucuronosyltransferase 2B11 (UGT2B11); EC 2.4.1.17; in Endoplasmic Reticulum
19. Water + Isovalerylglucuronide => D-Glucuronic acid + Alcohol; catalyst: Beta-glucuronidase (GUSB); EC 3.2.1.31; in Lysosome
20. D-Maltose => 2 α-D-Glucose; catalyst: Maltase-glucoamylase, intestinal (MGAM); in Cytosol
21. Sucrose + Water => D-Fructose + α-D-Glucose; catalyst: Sucrase-isomaltase, intestinal (SI); in Cytosol
22. Transport: D-Fructose [Extracellular Space] => D-Fructose [Cytosol]
23. D-Fructose + Adenosine triphosphate => Adenosine diphosphate + β-D-Fructose 6-phosphate; catalyst: Hexokinase-2 (HK2); EC 2.7.1.1; in Cytosol
24. β-D-Fructose 6-phosphate <=> Glucose 6-phosphate; catalyst: Glucose-6-phosphate isomerase (GPI); EC 5.3.1.9; in Cytosol

## Linked pathways
Glycolysis (SMP0000040) via Glucose 6-phosphate; Gluconeogenesis (SMP0000128) via Glucose 6-phosphate

## Proteins
Glucose 1,6-bisphosphate synthase (PGM2L1, Q6PCE3); Sucrase-isomaltase, intestinal (SI, P14410); UDP-glucuronosyltransferase 2B11 (UGT2B11, O75310); Glycogen debranching enzyme (AGL, P35573); Glycogen phosphorylase, liver form (PYGL, P06737); Beta-glucuronidase (GUSB, P08236); Hexokinase-2 (HK2, P52789); Glucokinase (GCK, P35557); Glucose-6-phosphate isomerase (GPI, P06744); Alpha-amylase 1 (AMY1A, P04745); UDP-glucose 6-dehydrogenase (UGDH, O60701); 1,4-alpha-glucan-branching enzyme (GBE1, Q04446); UTP--glucose-1-phosphate uridylyltransferase (UGP2, Q16851); Maltase-glucoamylase, intestinal (MGAM, O43451); Glycogen [starch] synthase, liver (GYS2, P54840); Phosphoglucomutase-1 (PGM1, P36871)

## Metabolites
3-Phosphoglyceric acid; Adenosine diphosphate; Adenosine triphosphate; Alcohol; Amylose; D-Fructose; D-Glucuronic acid; D-Maltose; Dextrin; Glucose 1-phosphate; Glucose 6-phosphate; Glyceric acid 1,3-biphosphate; Glycogen; Isovalerylglucuronide; NAD; NADH; Phosphate; Pyrophosphate; Sucrose; Uridine 5'-diphosphate; Uridine diphosphate glucose; Uridine diphosphate glucuronic acid; Uridine triphosphate; Water; α-D-Glucose; α-D-Glucose 1,6-bisphosphate; β-D-Fructose 6-phosphate

## References
PMID 21032274, PMID 22248338, PMID 23185017, PMID 8250948, PMID 8786021, PMID 2387591, PMID 10727272, PMID 14702039, PMID 1354840, PMID 1871135, PMID 1511800, PMID 16329100, PMID 1353958

Pathway: Glycogen Synthetase Deficiency (SMP0000552, PW000528)